Candidate Homo sapiens genes, from OCR of the figure and alias matching: MT-CO2, IL6, TLR4, NFKB1, NFKB2, REL, RELA, RELB

Caption: Priming and activation of the TLR4-NF-κB signaling pathway. Pattern recognition receptor TLR4 recognizes Escherichia coli and subsequent activates NF-κB, which then drives transcription of TNF-α and caspase-1.
Paper: Heat stress aggravates intestinal inflammation through TLR4-NF-κB signaling pathway in Ma chickens infected with Escherichia coli O157:H7. Lu-Ping Tang, et al. Poult Sci. 2021 May;100(5):101030. PMC8010704, F7
Pathway figure: Priming and activation of the TLR4-NFKB signaling pathway
